MNXR154231: Acyl CoA dehydrogenase nonanoyl CoA

Reaction: Nona 2 enoyl CoA (MNXM1093436) + FADH2 (MNXM1105762) = Nonanoyl CoA (MNXM1093438) + FAD (MNXM1364149)
Not balanced or not checked.
Compounds:
- Nona 2 enoyl CoA (MNXM1093436; biggM:nona2coa)
- FADH2 (MNXM1105762; chebi:58307), C27H33N9O15P2, charge -2, SMILES CC1=CC2=C(C=C1C)N(C[C@H](O)[C@H](O)[C@H](O)COP(=O)([O-])OP(=O)([O-])OC[C@H]1O[C@@H](N3C=NC4=C3N=CN=C4N)[C@H](O)[C@@H]1O)C1=C(N2)C(=O)NC(=O)N1
- Nonanoyl CoA (MNXM1093438; biggM:nonacoa)
- FAD (MNXM1364149; chebi:57692), C27H33N9O15P2, charge 0, SMILES CC1=CC2=C(C=C1C)N(C[C@H](O)[C@H](O)[C@H](O)COP(=O)(O)OP(=O)(O)OC[C@H]1O[C@@H](N3C=NC4=C3N=CN=C4N)[C@H](O)[C@@H]1O)C1=NC(=O)NC(=O)C1=N2

The same reaction in each source database:
- BiGG ACOAD11f (Acyl CoA dehydrogenase nonanoyl CoA): Flavin adenine dinucleotide reduced + Nona 2 enoyl CoA = Flavin adenine dinucleotide oxidized + Nonanoyl CoA
